Operon: swrA->swrAA/2 operon
Species: Bacillus subtilis 168
Database: SubtiWiki

Genes in order:
1. swrA (BSU_35230): swarming motility protein
2. swrAA/2 (BSU_35239): swarming motility protein

Activated by: degU
Sigma factor: sigA, sigD
